Hcst: innate immunity interactions
Curated in InnateDB. Organism: Mus musculus.

Complex of 3 interactors (physical association). anti bait coimmunoprecipitation, PMID 17952078
Complex of 3 interactors (physical association). anti bait coimmunoprecipitation, PMID 17952078; anti bait coimmunoprecipitation, T cell, PMID 12426565; affinity chromatography technology, PMID 12426564; anti bait coimmunoprecipitation, B cell, B-cell lymphoma cell, PMID 22689578; affinity chromatography technology, PMID 12426565
Complex of 3 interactors (physical association). anti tag coimmunoprecipitation, natural killer cell, PMID 17952078
Complex of 4 interactors (physical association). anti bait coimmunoprecipitation, natural killer cell, PMID 12426565
Il2rb interacts with Hcst (physical association). anti bait coimmunoprecipitation, PMID 17952078